MNXR147181: inositol 3-methyltransferase

Reaction: S-adenosyl-L-homocysteine + H(+) + 1D-3-O-methyl-myo-inositol = (S)-S-adenosyl-L-methionine + inositol
Mass and charge balanced.
EC numbers: 2.1.1.39 (inositol 3-methyltransferase)

The same reaction in each source database:
- SABIO-RK 1426: S-Adenosyl-L-methionine + myo-Inositol = S-Adenosyl-L-homocysteine + 3-O-Methyl-myo-inositol
